Mir679 (MGI:MGI:3629899)
GO-CAM causal activity model. Organism: Mus musculus.

Annotated activities:
- Mir679 acts causally upstream of or within cellular response to leukemia inhibitory factor [PMID 20439489]